MNXR155081: CDP-diacylglycerol: myo-inositol 3-phosphatidyl transferase (16:1(9Z)/16:1(9Z))

Reaction: CDP-1,2-diacyl-sn-glycerol(16:1(9Z)/16:1(9Z)) (MNXM1092658) + myo-inositol (MNXM1105941) = Phosphatidylinositol(16:1(9Z)/16:1(9Z)) (MNXM1093612) + CMP (MNXM1103302)
Not balanced or not checked.
Compounds:
- CDP-1,2-diacyl-sn-glycerol(16:1(9Z)/16:1(9Z)) (MNXM1092658; biggM:cdp12dgr161)
- myo-inositol (MNXM1105941; chebi:17268), C6H12O6, charge 0, SMILES O[C@H]1[C@H](O)[C@@H](O)[C@H](O)[C@@H](O)[C@H]1O
- Phosphatidylinositol(16:1(9Z)/16:1(9Z)) (MNXM1093612; biggM:pail161)
- CMP (MNXM1103302; chebi:60377), C9H12N3O8P, charge -2, SMILES NC1=NC(=O)N([C@@H]2O[C@H](COP(=O)([O-])[O-])[C@@H](O)[C@H]2O)C=C1

The same reaction in each source database:
- BiGG CDIPT_HDE_HDE_c (CDP-diacylglycerol: myo-inositol 3-phosphatidyl transferase (16:1(9Z)/16:1(9Z))): CMP C9H12N3O8P + H+ + Phosphatidylinositol(16:1(9Z)/16:1(9Z)) = Myo-Inositol + CDP-1,2-diacyl-sn-glycerol(16:1(9Z)/16:1(9Z))
